Negative regulation of inflammatory response to wounding by Reg3g. (Mouse)
Organism: Mus musculus
Type: Gene Ontology causal activity model

Activities:
1. cytokine activity, enabled by Il17a [direct assay: PMID 27830702]
   occurs in: extracellular region [PMID 27830702]
   part of: negative regulation of inflammatory response to wounding [PMID 27830702]
   is causally upstream of, positive effect (+) step 2 (Il33 cytokine activity)

2. cytokine activity, enabled by Il33 [direct assay: PMID 27830702]
   occurs in: extracellular region [PMID 27830702]
   part of: negative regulation of inflammatory response to wounding [PMID 27830702]
   is causally upstream of, positive effect (+) step 3 (Reg3g hormone activity)

3. hormone activity, enabled by Reg3g [direct assay: PMID 27830702]
   input: Extl3 [PMID 27830702]
   occurs in: extracellular region (part of keratinocyte) [PMID 27830702]
   part of: negative regulation of inflammatory response to wounding [PMID 27830702]
   directly positively regulates (+) step 4 (Extl3 protein-hormone receptor activity)

4. protein-hormone receptor activity, enabled by Extl3 [direct assay: PMID 27830702]
   occurs in: plasma membrane (part of keratinocyte) [PMID 27830702]
   part of: positive regulation of phosphatidylinositol 3-kinase/protein kinase B signal transduction (part of negative regulation of inflammatory response to wounding) [PMID 27830702]
   is causally upstream of, positive effect (+) step 5 (Stat3 DNA-binding transcription factor activity, RNA polymerase II-specific)

5. DNA-binding transcription factor activity, RNA polymerase II-specific, enabled by Stat3 [direct assay: PMID 27830702]
   input: Ptpn6 [PMID 27830702]
   occurs in: nucleus (part of keratinocyte) [PMID 27830702]
   part of: phosphatidylinositol 3-kinase/protein kinase B signal transduction (part of negative regulation of inflammatory response to wounding) [PMID 27830702]
   indirectly positively regulates (+) step 6 (Ptpn6 protein tyrosine phosphatase activity)

6. protein tyrosine phosphatase activity, enabled by Ptpn6 [direct assay: PMID 27830702]
   occurs in: cytoplasm (part of keratinocyte) [PMID 27830702]
   part of: negative regulation of inflammatory response to wounding [PMID 27830702]
   directly negatively regulates (-) step 8 (Mapk9 JUN kinase activity)

7. transmembrane signaling receptor activity, enabled by Tlr3 [direct assay: PMID 27830702]
   occurs in: plasma membrane (part of keratinocyte) [PMID 27830702]
   part of: positive regulation of cytokine production involved in inflammatory response (part of inflammatory response to wounding) [PMID 27830702]
   indirectly positively regulates (+) step 8 (Mapk9 JUN kinase activity)

8. JUN kinase activity, enabled by Mapk9 [direct assay: PMID 27830702]
   occurs in: cytoplasm (part of keratinocyte) [PMID 27830702]
   part of: positive regulation of cytokine production involved in inflammatory response (part of inflammatory response to wounding) [PMID 27830702]
   is causally upstream of, positive effect (+) step 10 (Il6 cytokine activity); step 9 (Tnf cytokine activity)

9. cytokine activity, enabled by Tnf [direct assay: PMID 27830702]
   occurs in: extracellular region (part of keratinocyte) [PMID 27830702]
   part of: inflammatory response to wounding [PMID 27830702]

10. cytokine activity, enabled by Il6 [direct assay: PMID 27830702]
   occurs in: extracellular region (part of keratinocyte) [PMID 27830702]
   part of: inflammatory response to wounding [PMID 27830702]

Gene products: Extl3, Il17a, Il33, Il6, Mapk9, Ptpn6, Reg3g, Stat3, Tlr3, Tnf